Curated chemical-gene interactions, Comparative Toxicogenomics Database (part 4 of 5)
Organism: Homo sapiens

- NFE2L2 protein affects the reaction [Rutin inhibits the reaction [[lead acetate results in increased abundance of the compound] which results in decreased cellular metabolic process]], in Neurons, Cell Line, Tumor (PMID 39032614)
- N,N'-Bis(2-mercaptoethyl)isophthalamide inhibits the reaction [the compound results in decreased cellular metabolic process], in Neuroglia, Cell Line, Tumor (PMID 34165617)
- PPIF protein affects the reaction [[lead acetate results in increased abundance of the compound] which results in decreased cellular metabolic process], in Neurons, Cell Line, Tumor (PMID 31874198)
- Rosmarinic Acid inhibits the reaction [[lead acetate results in increased abundance of the compound] which results in decreased cellular metabolic process], in Hep G2 Cells (PMID 31610155)
- Rutin inhibits the reaction [[lead acetate results in increased abundance of the compound] which results in decreased cellular metabolic process], in Neurons, Cell Line, Tumor (PMID 39032614)
- [the compound results in increased abundance of Reactive Oxygen Species] which results in increased cellular response to redox state, in Osteoblasts (PMID 31756223)
- [[[the compound results in increased abundance of Reactive Oxygen Species] which results in increased cellular response to redox state] which results in increased negative regulation of catalase activity] which results in decreased activity of CAT protein, in Osteoblasts (PMID 31756223)
- [[the compound results in increased abundance of Reactive Oxygen Species] which results in increased cellular response to redox state] which results in increased negative regulation of superoxide dismutase activity, in Osteoblasts (PMID 31756223)
- [[Industrial Waste results in increased abundance of the compound] which affects cholesterol metabolic process] which results in decreased abundance of Cholesterol, HDL, in Blood (PMID 39461408)
- [[Industrial Waste results in increased abundance of the compound] which affects cholesterol metabolic process] which results in increased abundance of Cholesterol, LDL, in Blood (PMID 39461408)
- the compound affects choline metabolic process, in Brain (PMID 19590687)
- the compound affects cognition, in Brain (PMID 35750750)
- the compound results in decreased cognition (PMID 21450073, 26968381)
- the compound results in decreased cognition, in Brain (PMID 15583371, 16002379, 17687454)
- the compound affects cortisol metabolic process, in Blood (PMID 24916609)
- the compound results in decreased creatine kinase activity, in Spermatozoa (PMID 21725498)
- the compound affects creatine metabolic process, in Brain (PMID 19590687)
- [Opium co-treated with the compound] results in decreased creatinine metabolic process, in Blood (PMID 30081045)
- [[Opium co-treated with the compound] results in decreased creatinine metabolic process] which results in increased abundance of Creatinine, in Blood (PMID 30081045)
- [ATF5 protein affects the susceptibility to [lead acetate results in increased abundance of the compound]] which affects cytochrome-c oxidase activity, in Neurons, Cell Line, Tumor (PMID 39547369)
- the compound results in increased cytokine production involved in inflammatory response, in Blood (PMID 34014775)
- the compound affects decidualization, in Endometrium, Stromal Cells, Cells, Cultured (PMID 32004626)
- the compound inhibits the reaction [[Progesterone co-treated with Estrogens] results in increased decidualization], in Endometrium, Stromal Cells, Cells, Cultured (PMID 32004626)
- the compound inhibits the reaction [[[Progesterone co-treated with Estrogens] results in increased decidualization] which results in increased secretion of PRL protein], in Endometrium, Stromal Cells, Cells, Cultured (PMID 32004626)
- [MT1A gene SNP results in increased susceptibility to the compound] which affects detection of mechanical stimulus involved in sensory perception, in Hand, Peripheral Nervous System, Neurons (PMID 32340109)
- [MT2A gene SNP results in increased susceptibility to the compound] which affects detection of mechanical stimulus involved in sensory perception, in Hand, Peripheral Nervous System, Neurons (PMID 32340109)
- [VDR gene SNP results in increased susceptibility to the compound] which affects detection of mechanical stimulus involved in sensory perception, in Hand, Peripheral Nervous System, Neurons (PMID 32340109)
- ATF5 protein affects the reaction [[[lead acetate results in increased abundance of the compound] which results in increased detection of oxidative stress] which results in decreased abundance of Glutathione], in Neurons, Cell Line, Tumor (PMID 39547369)
- ATF5 protein inhibits the reaction [[[lead acetate results in increased abundance of the compound] which results in increased detection of oxidative stress] which results in increased abundance of 5-(6'-triphenylphosphoniumhexyl)-5,6-dihydro-6-phenyl-3,8-phenanthridinediammine], in Neurons, Cell Line, Tumor, Mitochondria (PMID 39547369)
- ATF5 protein inhibits the reaction [[[lead acetate results in increased abundance of the compound] which results in increased detection of oxidative stress] which results in increased abundance of Reactive Oxygen Species], in Neurons, Cell Line, Tumor (PMID 39547369)
- [lead acetate results in increased abundance of the compound] which results in increased detection of oxidative stress, in Neurons, Cell Line, Tumor (PMID 39547369)
- [[lead acetate results in increased abundance of the compound] which results in increased detection of oxidative stress] which results in decreased abundance of Glutathione, in Neurons, Cell Line, Tumor (PMID 39547369)
- [[lead acetate results in increased abundance of the compound] which results in increased detection of oxidative stress] which results in increased abundance of 5-(6'-triphenylphosphoniumhexyl)-5,6-dihydro-6-phenyl-3,8-phenanthridinediammine, in Neurons, Cell Line, Tumor, Mitochondria (PMID 39547369)
- [[lead acetate results in increased abundance of the compound] which results in increased detection of oxidative stress] which results in increased abundance of Reactive Oxygen Species, in Neurons, Cell Line, Tumor (PMID 39547369)
- the compound results in increased detection of oxidative stress, in Blood (PMID 16507456)
- the compound results in decreased developmental process involved in reproduction, in Testis (PMID 32653800)
- the compound results in decreased developmental process involved in reproduction, in Genitalia, Male (PMID 32653800)
- the compound affects DNA methylation, in Fetal Blood (PMID 28858830)
- the compound results in decreased DNA methylation, in Embryonic Stem Cells (PMID 24519525)
- the compound affects DNA methylation involved in gamete generation, in Germ Cells (PMID 26417717)
- the compound affects DNA methylation on cytosine within a CG sequence, in Blood (PMID 26115033)
- the compound affects DNA methylation on cytosine within a CG sequence, in Fetal Blood, Leukocytes (PMID 32734142)
- the compound affects DNA methylation on cytosine within a CG sequence, in Blood Buffy Coat (PMID 31636367)
- the compound affects DNA methylation on cytosine within a CG sequence, in Blood Cells (PMID 31119761)
- [amyloid beta-protein (1-40) co-treated with the compound] results in increased DNA modification, in Microglia, Cell Line, Transformed (PMID 38700421)
- [[amyloid beta-protein (1-40) co-treated with the compound] results in increased DNA modification] which results in increased abundance of 8-Hydroxy-2'-Deoxyguanosine, in Microglia, Cell Line, Transformed (PMID 38700421)
- [amyloid beta-protein (25-35) co-treated with amyloid beta-protein (1-40) co-treated with the compound] results in increased DNA modification, in Microglia, Cell Line, Transformed (PMID 38700421)
- [[amyloid beta-protein (25-35) co-treated with amyloid beta-protein (1-40) co-treated with the compound] results in increased DNA modification] which results in increased abundance of 8-Hydroxy-2'-Deoxyguanosine, in Microglia, Cell Line, Transformed (PMID 38700421)
- [amyloid beta-protein (25-35) co-treated with the compound] results in increased DNA modification, in Microglia, Cell Line, Transformed (PMID 38700421)
- [[amyloid beta-protein (25-35) co-treated with the compound] results in increased DNA modification] which results in increased abundance of 8-Hydroxy-2'-Deoxyguanosine, in Microglia, Cell Line, Transformed (PMID 38700421)
- the compound results in increased DNA modification, in Microglia, Cell Line, Transformed (PMID 38700421)
- [the compound results in increased DNA modification] which results in increased abundance of 8-Hydroxy-2'-Deoxyguanosine, in Microglia, Cell Line, Transformed (PMID 38700421)
- the compound affects DNA repair (PMID 22466227)
- [Industrial Waste results in increased abundance of the compound] which results in increased eosinophil differentiation, in Blood, Eosinophils (PMID 39461408)
- [Industrial Waste results in increased abundance of the compound] which results in increased erythrocyte development, in Blood, Erythrocytes (PMID 39461408)
- [Opium co-treated with the compound] results in decreased erythrocyte homeostasis, in Blood (PMID 30081045)
- [Benzene co-treated with Benzo(a)pyrene co-treated with Arsenic co-treated with Nickel co-treated with the compound co-treated with Cadmium co-treated with Vehicle Emissions] results in increased extracellular vesicle, in Skin, Epidermis (PMID 34044057)
- the compound results in decreased glomerular filtration, in Kidney (PMID 19700501, 33678412)
- the compound results in increased glomerular filtration, in Kidney (PMID 26852280)
- [lead acetate results in increased abundance of the compound] which results in decreased glucose import, in Neurons, Cell Line, Tumor (PMID 31874198)
- [[lead acetate results in increased abundance of the compound] which results in decreased glucose import] which results in decreased uptake of 2-(N-(7-nitrobenz-2-oxa-1,3-diazol-4-yl)amino)-2-deoxyglucose, in Neurons, Cell Line, Tumor (PMID 31874198)
- PPIF protein affects the reaction [[lead acetate results in increased abundance of the compound] which results in decreased glucose import], in Neurons, Cell Line, Tumor (PMID 31874198)
- PPIF protein affects the reaction [[[lead acetate results in increased abundance of the compound] which results in decreased glucose import] which results in decreased uptake of 2-(N-(7-nitrobenz-2-oxa-1,3-diazol-4-yl)amino)-2-deoxyglucose], in Neurons, Cell Line, Tumor (PMID 31874198)
- the compound affects glucose metabolic process, in Urine (PMID 25874871)
- [lead acetate results in increased abundance of the compound] which results in decreased glutathione biosynthetic process, in Neurons, Cell Line, Tumor (PMID 31874198)
- [[lead acetate results in increased abundance of the compound] which results in decreased glutathione biosynthetic process] which results in decreased abundance of Glutathione, in Neurons, Cell Line, Tumor (PMID 31874198)
- [lead nitrate results in increased abundance of the compound] which results in decreased glutathione biosynthetic process, in A549 Cells (PMID 30738203)
- the compound results in decreased glutathione biosynthetic process, in Neural Stem Cells, Cell Line, Tumor (PMID 26989453)
- [the compound results in decreased glutathione biosynthetic process] which results in decreased abundance of Glutathione, in Neural Stem Cells, Cell Line, Tumor (PMID 26989453)
- [the compound results in decreased uptake of Cysteine] which results in decreased glutathione biosynthetic process, in Neural Stem Cells, Cell Line, Tumor (PMID 26989453)
- [[Metals, Heavy results in increased abundance of the compound] which results in decreased glutathione biosynthetic process] which results in decreased abundance of Glutathione, in Plasma (PMID 30359721)
- PPIF protein affects the reaction [[[lead acetate results in increased abundance of the compound] which results in decreased glutathione biosynthetic process] which results in decreased abundance of Glutathione], in Neurons, Cell Line, Tumor (PMID 31874198)
- titanium dioxide inhibits the reaction [[lead nitrate results in increased abundance of the compound] which results in decreased glutathione biosynthetic process], in A549 Cells (PMID 30738203)
- [lead acetate results in increased abundance of the compound] which affects glutathione metabolic process, in Neurons, Cell Line, Tumor (PMID 39032614)
- [[lead acetate results in increased abundance of the compound] which affects glutathione metabolic process] which results in decreased abundance of Glutathione, in Neurons, Cell Line, Tumor (PMID 39032614)
- the compound affects glutathione metabolic process, in Neurons, Cell Line, Tumor (PMID 24881885)
- the compound affects glutathione metabolic process, in Neuroglia, Cell Line, Tumor, Intracellular Space (PMID 34165617)
- [the compound affects glutathione metabolic process] which results in decreased abundance of Glutathione, in Neurons, Cell Line, Tumor (PMID 24881885)
- [the compound affects glutathione metabolic process] which results in decreased abundance of Glutathione, in Neuroglia, Cell Line, Tumor, Intracellular Space (PMID 34165617)
- MCU protein inhibits the reaction [the compound affects glutathione metabolic process], in Neurons, Cell Line, Tumor (PMID 24881885)
- MCU protein inhibits the reaction [[the compound affects glutathione metabolic process] which results in decreased abundance of Glutathione], in Neurons, Cell Line, Tumor (PMID 24881885)
- NFE2L2 protein affects the reaction [Rutin inhibits the reaction [[[lead acetate results in increased abundance of the compound] which affects glutathione metabolic process] which results in decreased abundance of Glutathione]], in Neurons, Cell Line, Tumor (PMID 39032614)
- N,N'-Bis(2-mercaptoethyl)isophthalamide inhibits the reaction [[the compound affects glutathione metabolic process] which results in decreased abundance of Glutathione], in Neuroglia, Cell Line, Tumor, Intracellular Space (PMID 34165617)
- Ru 360 promotes the reaction [the compound affects glutathione metabolic process], in Neurons, Cell Line, Tumor (PMID 24881885)
- Ru 360 promotes the reaction [[the compound affects glutathione metabolic process] which results in decreased abundance of Glutathione], in Neurons, Cell Line, Tumor (PMID 24881885)
- Rutin inhibits the reaction [[[lead acetate results in increased abundance of the compound] which affects glutathione metabolic process] which results in decreased abundance of Glutathione], in Neurons, Cell Line, Tumor (PMID 39032614)
- Spermine inhibits the reaction [the compound affects glutathione metabolic process], in Neurons, Cell Line, Tumor (PMID 24881885)
- Spermine inhibits the reaction [[the compound affects glutathione metabolic process] which results in decreased abundance of Glutathione], in Neurons, Cell Line, Tumor (PMID 24881885)
- [lead nitrate results in increased abundance of the compound] which results in decreased glutathione peroxidase activity, in A549 Cells (PMID 30738203)
- titanium dioxide inhibits the reaction [[lead nitrate results in increased abundance of the compound] which results in decreased glutathione peroxidase activity], in A549 Cells (PMID 30738203)
- Ascorbic Acid inhibits the reaction [[lead acetate results in increased abundance of the compound] which results in decreased glutathione transferase activity], in Hep G2 Cells (PMID 31610155)
- [lead acetate results in increased abundance of the compound] which results in decreased glutathione transferase activity, in Hep G2 Cells (PMID 31610155)
- [Metals, Heavy results in increased abundance of the compound] which results in decreased glutathione transferase activity, in Plasma (PMID 30359721)
- Rosmarinic Acid inhibits the reaction [[lead acetate results in increased abundance of the compound] which results in decreased glutathione transferase activity], in Hep G2 Cells (PMID 31610155)
- BACH1 gene mutant form inhibits the reaction [[[lead acetate results in increased abundance of the compound] which results in decreased oxidative phosphorylation] which results in increased glycolytic process], in Cell Line, Tumor, Mitochondria (PMID 36096218)
- Hemin inhibits the reaction [[[lead acetate results in increased abundance of the compound] which results in decreased oxidative phosphorylation] which results in increased glycolytic process], in Cell Line, Tumor, Mitochondria (PMID 36096218)
- [[lead acetate results in increased abundance of the compound] which results in decreased oxidative phosphorylation] which results in increased glycolytic process, in Cell Line, Tumor, Mitochondria (PMID 36096218)
- the compound results in decreased head development, in Head (PMID 12641193)
- the compound affects heart contraction, in Heart (PMID 18091001)
- the compound affects hemoglobin biosynthetic process, in Blood (PMID 23022869)
- the compound results in decreased hemoglobin biosynthetic process, in Blood (PMID 22573942)
- [Industrial Waste results in increased abundance of the compound] which results in decreased hemopoiesis, in Blood (PMID 39461408)
- the compound affects homocysteine metabolic process, in Blood (PMID 28789684)
- [Metals results in increased abundance of the compound] which affects host-mediated regulation of intestinal microbiota composition, in Feces (PMID 35037767)
- the compound affects humoral immune response, in Blood (PMID 15831097)
- [lead nitrate results in increased abundance of the compound] which results in increased hydrogen peroxide biosynthetic process, in A549 Cells (PMID 30738203)
- titanium dioxide inhibits the reaction [[lead nitrate results in increased abundance of the compound] which results in increased hydrogen peroxide biosynthetic process], in A549 Cells (PMID 30738203)
- the compound affects immunoglobulin production, in Blood (PMID 15831097)
- the compound affects inorganic ion homeostasis, in Blood (PMID 22923205)
- [the compound affects inorganic ion homeostasis] which results in decreased abundance of Selenium, in Blood (PMID 22923205)
- [the compound affects inorganic ion homeostasis] which results in increased abundance of Copper, in Blood (PMID 22923205)
- [the compound affects inorganic ion homeostasis] which results in increased abundance of the compound, in Blood (PMID 22923205)
- [the compound affects inorganic ion homeostasis] which results in increased abundance of zinc protoporphyrin, in Blood (PMID 22923205)
- the compound affects inositol metabolic process, in Brain (PMID 17450218)
- the compound results in increased interleukin-13 production, in Fetal Blood, Leukocytes, Mononuclear (PMID 31921472)
- [Opium co-treated with the compound] results in increased L-alanine:2-oxoglutarate aminotransferase activity, in Blood (PMID 30081045)
- [Opium co-treated with the compound] results in increased L-aspartate:2-oxoglutarate aminotransferase activity, in Blood (PMID 30081045)
- [Air Pollutants, Occupational results in increased lead ion transport] which results in increased abundance of the compound, in Blood (PMID 30025905)
- [Dietary Carbohydrates results in decreased lead ion transport] which results in decreased abundance of the compound, in Blood (PMID 23238610)
- [Dietary Fats results in decreased lead ion transport] which results in decreased abundance of the compound, in Blood (PMID 23238610)
- [Sodium, Dietary results in increased lead ion transport] which results in increased abundance of the compound, in Blood (PMID 23238610)
- [Opium co-treated with the compound] results in decreased leukocyte homeostasis, in Blood (PMID 30081045)
- Ascorbic Acid inhibits the reaction [[[lead acetate results in increased abundance of the compound] which results in increased lipid catabolic process] which results in increased abundance of Lipid Peroxides], in Hep G2 Cells (PMID 31610155)
- [lead acetate results in increased abundance of the compound] which results in increased lipid catabolic process, in Hep G2 Cells (PMID 31610155)
- [lead acetate results in increased abundance of the compound] which results in increased lipid catabolic process, in Neurons, Cell Line, Tumor (PMID 31874198)
- [[lead acetate results in increased abundance of the compound] which results in increased lipid catabolic process] which results in increased abundance of Lipid Peroxides, in Hep G2 Cells (PMID 31610155)
- [[lead acetate results in increased abundance of the compound] which results in increased lipid catabolic process] which results in increased abundance of Malondialdehyde, in Neurons, Cell Line, Tumor (PMID 31874198)
- [lead nitrate results in increased abundance of the compound] which results in increased lipid catabolic process, in A549 Cells (PMID 30738203)
- PPIF protein affects the reaction [[[lead acetate results in increased abundance of the compound] which results in increased lipid catabolic process] which results in increased abundance of Malondialdehyde], in Neurons, Cell Line, Tumor (PMID 31874198)
- Rosmarinic Acid inhibits the reaction [[[lead acetate results in increased abundance of the compound] which results in increased lipid catabolic process] which results in increased abundance of Lipid Peroxides], in Hep G2 Cells (PMID 31610155)
- titanium dioxide inhibits the reaction [[lead nitrate results in increased abundance of the compound] which results in increased lipid catabolic process], in A549 Cells (PMID 30738203)
- the compound affects lipid metabolic process, in Blood (PMID 30081045)
- [Opium co-treated with the compound] results in increased lipid oxidation, in Blood (PMID 30081045)
- [[Opium co-treated with the compound] results in increased lipid oxidation] which results in increased abundance of Malondialdehyde, in Blood (PMID 30081045)
- the compound affects lymphocyte mediated immunity, in Blood (PMID 15831097)
- [the compound results in increased membrane lipid catabolic process] which results in increased abundance of Malondialdehyde, in Fetal Blood, Serum (PMID 30031113)
- [the compound results in increased membrane lipid catabolic process] which results in increased abundance of Malondialdehyde, in Semen, Spermatozoa (PMID 32976933)
- the compound affects memory, in Brain (PMID 25141213)
- the compound affects menarche, in Genitalia, Female (PMID 36729392)
- the compound affects menopause, in Genitalia, Female (PMID 32832842)
- the compound affects metabolic process, in Urine (PMID 29966840)
- the compound affects metabolic process, in Tooth (PMID 31551411)
- [Air Pollutants, Occupational results in decreased metal ion homeostasis] which results in increased abundance of the compound, in Blood (PMID 12173534)
- [Dietary Fats affects metal ion homeostasis] which results in decreased abundance of the compound, in Blood (PMID 22647239)
- [Iron deficiency results in decreased metal ion homeostasis] which results in increased abundance of the compound, in Blood (PMID 24315962)
- the compound affects metal ion homeostasis, in Blood (PMID 21241821)
- [the compound affects metal ion homeostasis] which results in increased abundance of the compound, in Blood (PMID 21241821)
- [the compound affects metal ion homeostasis] which results in increased abundance of zinc protoporphyrin, in Blood (PMID 21241821)
- [Opium co-treated with the compound] results in decreased metal ion homeostasis, in Blood (PMID 30081045)
- [[Opium co-treated with the compound] results in decreased metal ion homeostasis] which results in increased abundance of the compound, in Blood (PMID 30081045)
- [teferrol results in increased metal ion homeostasis] which results in decreased abundance of the compound, in Blood (PMID 24315962)
- [Tetraethyl the compound results in decreased metal ion homeostasis] which results in increased abundance of the compound, in Blood (PMID 11450370)
- [Tetraethyl the compound results in decreased metal ion homeostasis] which results in increased abundance of the compound, in Urine (PMID 11450370)
- [Tobacco Smoke Pollution results in decreased metal ion homeostasis] which results in increased abundance of the compound, in Placenta (PMID 19847775)
- [Adenosine Triphosphate results in increased metal ion transport] which results in increased transport of the compound, in Erythrocytes, Cell Membrane (PMID 28721440)
- [Lanthanum results in decreased metal ion transport] which results in decreased uptake of the compound, in HEK293 Cells (PMID 28721440)
- the compound results in decreased mitochondrial ATP synthesis coupled electron transport, in Osteoblasts, Mitochondria (PMID 31756223)
- [Ethanol co-treated with the compound] results in increased mitochondrial depolarization, in Neurons (PMID 37142061)
- [the compound co-treated with Cadmium co-treated with Mercury co-treated with Copper co-treated with Zinc co-treated with Manganese co-treated with Chromium co-treated with Nickel] results in increased mitochondrial depolarization, in Hepatocytes, Cell Line, Mitochondria (PMID 29115570)
- the compound results in increased mitochondrial depolarization, in Neurons (PMID 37142061)
- Luteolin affects the reaction [[the compound co-treated with Cadmium co-treated with Mercury co-treated with Copper co-treated with Zinc co-treated with Manganese co-treated with Chromium co-treated with Nickel] results in increased mitochondrial depolarization], in Hepatocytes, Cell Line, Mitochondria (PMID 29115570)
- N-(1,3-benzodioxol-5-ylmethyl)-2,6-dichlorobenzamide inhibits the reaction [[the compound co-treated with Ethanol] results in increased mitochondrial depolarization], in Neurons (PMID 37142061)
- N-(1,3-benzodioxol-5-ylmethyl)-2,6-dichlorobenzamide inhibits the reaction [the compound results in increased mitochondrial depolarization], in Neurons (PMID 37142061)
- the compound affects mitochondrial DNA metabolic process, in Fetal Blood (PMID 30753999)
- [lead acetate results in increased abundance of the compound] which results in decreased mitochondrial DNA replication, in Neurons, Cell Line, Tumor, Mitochondria (PMID 31874198)
- PPIF protein affects the reaction [[lead acetate results in increased abundance of the compound] which results in decreased mitochondrial DNA replication], in Neurons, Cell Line, Tumor, Mitochondria (PMID 31874198)
- [lead acetate results in increased abundance of the compound] which results in increased mitochondrial fission, in Neurons, Cell Line, Tumor, Mitochondria (PMID 31874198)
- PPIF protein affects the reaction [[lead acetate results in increased abundance of the compound] which results in increased mitochondrial fission], in Neurons, Cell Line, Tumor, Mitochondria (PMID 31874198)
- [Ethanol co-treated with the compound] results in decreased mitochondrial membrane organization, in Neurons (PMID 37142061)
- the compound results in decreased mitochondrial membrane organization, in Neurons (PMID 37142061)
- [[amyloid beta-protein (25-35) co-treated with amyloid beta-protein (1-40)] co-treated with [lead acetate results in increased abundance of the compound]] affects mitochondrial permeability transition pore complex, in Neurons, Cell Line, Tumor, Mitochondria (PMID 35300571)
- [lead acetate results in increased abundance of the compound] which affects mitochondrial permeability transition pore complex, in Neurons, Cell Line, Tumor, Mitochondrial Membranes (PMID 31874198)
- [lead acetate results in increased abundance of the compound] which affects mitochondrial permeability transition pore complex, in Neurons, Cell Line, Tumor, Mitochondria (PMID 35300571)
- [[lead acetate results in increased abundance of the compound] which affects mitochondrial permeability transition pore complex] which affects release of cytochrome c from mitochondria, in Neurons, Cell Line, Tumor, Mitochondrial Membranes (PMID 31874198)
- [[lead acetate results in increased abundance of the compound] which co-treated with amyloid beta-protein (1-40)] affects mitochondrial permeability transition pore complex, in Neurons, Cell Line, Tumor, Mitochondria (PMID 35300571)
- [[lead acetate results in increased abundance of the compound] which co-treated with amyloid beta-protein (25-35)] affects mitochondrial permeability transition pore complex, in Neurons, Cell Line, Tumor, Mitochondria (PMID 35300571)
- PPIF protein affects the reaction [[lead acetate results in increased abundance of the compound] which affects mitochondrial permeability transition pore complex], in Neurons, Cell Line, Tumor, Mitochondrial Membranes (PMID 31874198)
- PPIF protein affects the reaction [[[lead acetate results in increased abundance of the compound] which affects mitochondrial permeability transition pore complex] which affects release of cytochrome c from mitochondria], in Neurons, Cell Line, Tumor, Mitochondrial Membranes (PMID 31874198)

Compound: Lead (MeSH D007854)
